Gene expression of Btl by PntP2 ( FGF signaling pathway )

Organism: Homo sapiens
Source: INOH (Pathway Commons 12) MI0035547

PMID: 15082772, 15848387, 12175485, 16326394

Steps in order:

Step 1. Binding
Inputs: Btl [chromatin] + PntP2_p {phosphorylated} [nucleus]
Outputs: PntP2_p:Btl [nucleus]
Where:
  Btl = complex of coding region (IMR_0003029) (DNA), responsive element (IGS_0000028) (DNA)
  PntP2_p:Btl = complex of Btl, PntP2_p {phosphorylated}
PMID: 12175485
Follows, from another pathway: ERK cascade ( FGF signaling pathway )
Followed by: step 2

Step 2. Transcription
Template: coding region (IMR_0003029) (DNA) [chromatin]
Product: mRNA(Btl) (IGS_0000040) [nucleus]
Regulated by: PntP2_p {phosphorylated} [nucleus]
PMID: 15082772, 15848387, 12175485, 16326394
Followed by: step 3

Step 3. Translocation
Inputs: mRNA(Btl) (IGS_0000040) [nucleus]
Outputs: mRNA(Btl) (IGS_0000040) [cytosol]
PMID: 12175485
Followed by: step 4

Step 4. Translation
Template: mRNA(Btl) (IGS_0000040)
Product: Btl
Location: cytosol
PMID: 12175485

Genes (3): IGS_0000028, IGS_0000040, IMR_0003029
Drosophila melanogaster genes: btl, pnt